Reaction: Dihydrocurcumin (MNXM1092869) + NADP(+) (MNXM5) = curcumin (MNXM1363622) + NADPH (MNXM738702)
Not balanced or not checked.
Compounds:
- Dihydrocurcumin (MNXM1092869; biggM:dhcur)
- NADP(+) (MNXM5; chebi:58349), C21H25N7O17P3, charge -3, SMILES NC(=O)C1=CC=C[N+]([C@@H]2O[C@H](COP(=O)([O-])OP(=O)([O-])OC[C@H]3O[C@@H](N4C=NC5=C4N=CN=C5N)[C@H](OP(=O)([O-])[O-])[C@@H]3O)[C@@H](O)[C@H]2O)=C1
- curcumin (MNXM1363622; chebi:3962), C21H20O6, charge 0, SMILES COC1=C(O)C=CC(/C=C/C(=O)CC(=O)/C=C/C2=CC(OC)=C(O)C=C2)=C1
- NADPH (MNXM738702; chebi:57783), C21H26N7O17P3, charge -4, SMILES NC(=O)C1=CN([C@@H]2O[C@H](COP(=O)([O-])OP(=O)([O-])OC[C@H]3O[C@@H](N4C=NC5=C4N=CN=C5N)[C@H](OP(=O)([O-])[O-])[C@@H]3O)[C@@H](O)[C@H]2O)C=CC1

The same reaction in each source database:
- BiGG: Nicotinamide adenine dinucleotide phosphate + Dihydrocurcumin = H+ + Nicotinamide adenine dinucleotide phosphate - reduced + Curcumin

Names: NADPH-dependent curcumin reductase

Source identifiers: BiGG CURR
MetaNetX MNXR155402
